OptFlux repository model iOD907: Phosphonate and phosphinate metabolism and Sphingolipid metabolism
Organism: Kluyveromyces lactis NRRL Y-1140
1 reaction.

- C00195 N-Acylsphingosine + C05673 CMP-2-aminoethylphosphonate -> C00055 CMP + C05681_Ceramide 2-aminoethylphosphonate_C21H42N2O5PR in the cytoplasmic. R04921 C3 (CMP-2-aminoethylphosphonate+N-Acylsphingosine=>Ceramide2-aminoethylphosphonate+CMP), no gene assigned. KEGG R04921.